Synthesis of Diversified Pyrazolo[3,4-b]pyridine Frameworks from 5-Aminopyrazoles and Alkynyl Aldehydes via Switchable C≡C Bond Activation Approaches
Synthesis of Diversified Pyrazolo[3,4-b]pyridine Frameworks from 5-Aminopyrazoles and Alkynyl Aldehydes via Switchable C≡C Bond Activation Approaches. Xiao-Yu Miao, et al. Molecules. 2022 Oct;27(19):6381. PMC9571537, S8

Plausible mechanistic pathway.
